microRNA: mmu-miR-411-3p
Species: Mus musculus
Database: miRTarBase
Content: experimentally tested microRNA to target interactions; genes are those of the organism named

Repressed targets with strong evidence (1):
- Slc26a6 (solute carrier family 26, member 6): Immunohistochemistry (IHC), Luciferase reporter assay, Western blotting; PMID 33772775
